Measured equilibrium constants and enthalpies of enzyme-catalysed reactions
inosine(aq) + H2O(l) = hypoxanthine(aq) + D-ribose(aq)
  91PAR/HOR Method: chromatography.
  - K' 106, T 310.15 K, pH 7.5, rating B

Thermodynamics of the reactions of inosine nucleosidase (EC 3.2.2.2), NIST TECRDB.